MNXR159076: Beta-ketoacyl CoA thiolase (8:1 3-oxo-(5Z))

Reaction: 3-oxo-(5Z)-octenoyl-CoA + CoA = (3Z)-hexenoyl-CoA + acetyl-CoA
Not balanced or not checked.

The same reaction in each source database:
- BiGG KAT81_3OXO5Z_m (Beta-ketoacyl CoA thiolase (8:1 3-oxo-(5Z))): Acetyl-CoA + (3Z)-hexenoyl-CoA = Coenzyme A + 3-oxo-(5Z)-octenoyl-CoA
